S-adenosyl-L-methionine biosynthesis in Leuconostoc mesenteroides subsp. mesenteroides (strain ATCC 8293 / DSM 20343 / BCRC 11652 / CCM 1803 / JCM 6124 / NCDO 523 / NBRC 100496 / NCIMB 8023 / NCTC 12954 / NRRL B-1118 / 37Y)

Class: Amino-acid biosynthesis

Sub-pathway: S-adenosyl-L-methionine from L-methionine
Step 1 of 1: S-adenosylmethionine synthase, gene metK (LEUM_1697), UniProt Q03VI4, EC 2.5.1.6
  L-methionine + ATP + H2O = S-adenosyl-L-methionine + phosphate + diphosphate [RHEA:21080]
  Cofactors: Mg(2+), K(+)
  Location: Cytoplasm
  Evidence for the pathway: by sequence model
